Organism: Homo sapiens

Regulation collected from pathway and interaction resources:
- Signalling regulators without a cited paper, each inhibits [this gene product]: SOD2 [Wang]
- TP53 (Cellular tumor antigen p53) induces transcription of [this gene product] [ExTRI, PAZAR, RegNetwork, TFactS, TRED, DoRothEA confidence A; PMID 16303758, 18279664, 18794809, 23861960]
- ESR2 (Estrogen receptor beta) induces transcription of [this gene product] [HTRI, HTRIdb, DoRothEA confidence D; PMID 20034404]
- MYC (Myc proto-oncogene protein) represses transcription of [this gene product] [SIGNOR, TRRUST, DoRothEA confidence D; PMID 22615405]
- PPARG (Peroxisome proliferator-activated receptor gamma) induces transcription of [this gene product] [ExTRI, NTNU.Curated; PMID 16303758]
- TP63 (Tumor protein 63) induces transcription of [this gene product] [ExTRI, NTNU.Curated; PMID 23861960]
- TP73 (Tumor protein p73) induces transcription of [this gene product] [ExTRI, NTNU.Curated; PMID 23861960]
- hsa-miR-23b-3p targets the mRNA of [this gene product] [ncRDeathDB; PMID 20562915]
- hsa-miR-23b-5p targets the mRNA of [this gene product] [miRTarBase, ncRDeathDB; PMID 20562915]

Intercellular roles and location: intracellular

Target: PRODH
Identifier: O43272
Protein name: Proline dehydrogenase 1, mitochondrial